Organism: Homo sapiens
Source: miRTarBase
Content: experimentally tested microRNA to target interactions; genes are those of the organism named

Weak evidence from HITS-CLIP, PMID 19536157 (3):
- ACOX1 (acyl-CoA oxidase 1)
- LLPH (LLP homolog, long-term synaptic facilitation factor)
- TBL3 (transducin beta like 3)

Weak evidence from HITS-CLIP, PMID 23313552 (2):
CAV1, PUM1

Weak evidence from HITS-CLIP, PMID 23824327 (16):
- BLTP3B (bridge-like lipid transfer protein family member 3B)
- DSTYK (dual serine/threonine and tyrosine protein kinase)
- EMP2 (epithelial membrane protein 2)
- GSTCD (glutathione S-transferase C-terminal domain containing)
- IKZF2 (IKAROS family zinc finger 2)
- KCNJ6 (potassium inwardly rectifying channel subfamily J member 6)
- MOGAT1 (monoacylglycerol O-acyltransferase 1)
- MRTO4 (MRT4 homolog, ribosome maturation factor)
- NADSYN1 (NAD synthetase 1)
- PGBD4 (piggyBac transposable element derived 4)
- PIGM (phosphatidylinositol glycan anchor biosynthesis class M)
- RALGPS2 (Ral GEF with PH domain and SH3 binding motif 2)
- RBMXL1 (RBMX like 1)
- S100A7A (S100 calcium binding protein A7A)
- SRRM4 (serine/arginine repetitive matrix 4)
- WWC2 (WW and C2 domain containing 2)

Weak evidence from HITS-CLIP, PMID 27418678 (5):
- WNT2B (Wnt family member 2B)
- NKAIN1 (sodium/potassium transporting ATPase interacting 1)
- PARD3 (par-3 family cell polarity regulator)
- ZNF277 (zinc finger protein 277)
- ANO8 (anoctamin 8)

Weak evidence from PAR-CLIP, PMID 20371350 (3):
- ARF1 (ARF GTPase 1)
- ZNF544 (zinc finger protein 544)
- CCDC9B (coiled-coil domain containing 9B)

Weak evidence from PAR-CLIP, PMID 21572407 (4):
- ITGA2 (integrin subunit alpha 2)
- MESD (mesoderm development LRP chaperone)
- SNAP47 (synaptosome associated protein 47)
- TMEM100 (transmembrane protein 100)

Weak evidence from PAR-CLIP, PMID 22012620 (1):
- GREB1 (growth regulating estrogen receptor binding 1)

Weak evidence from PAR-CLIP, PMID 22100165 (5):
HLF, AIRIM, BAG2, CSKMT, TEAD1

Weak evidence from PAR-CLIP, PMID 22291592 (1):
- TBX15 (T-box transcription factor 15)

Weak evidence from PAR-CLIP, PMID 23446348 (4):
H2BC17 H3C6 H2AX PER1

Weak evidence from PAR-CLIP, PMID 23592263 (5):
- MRPL9 (mitochondrial ribosomal protein L9)
- H3C15 (H3 clustered histone 15)
- H3C14 (H3 clustered histone 14)
- DNAJB9 (DnaJ heat shock protein family (Hsp40) member B9)
- TCIM (transcriptional and immune response regulator)

Weak evidence from PAR-CLIP, PMID 26701625 (3):
- AGAP1 (ArfGAP with GTPase domain, ankyrin repeat and PH domain 1)
- TPI1 (triosephosphate isomerase 1)
- MAOB (monoamine oxidase B)

Weak evidence from PAR-CLIP, PMID 27292025 (2):
CAPZA1 MGAT1

microRNA: hsa-miR-5004-3p
